aculene B + 2-oxoglutarate + O2 = aculene A + succinate + CO2 + H2O
Rhea reaction RHEA:65116

Left side:
- aculene B [aculene B(1+)]: CHEBI:155913; formula C19H28NO3, charge 1; SMILES CCC1=CC(=O)[C@@]2(C)[C@@H](OC(=O)[C@@H]3CCC[NH2+]3)CC(C)=CC[C@H]12
- 2-oxoglutarate [2-oxoglutarate(2−)]: CHEBI:16810; formula C5H4O5, charge -2; SMILES O=C([O-])CCC(=O)C(=O)[O-]
- O2 [dioxygen]: CHEBI:15379; formula O2, charge 0; SMILES O=O
Right side:
- aculene A [aculene A(1+)]: CHEBI:155914; formula C19H26NO3, charge 1; SMILES CCC1=CC(=O)[C@]2(C)C1=CC=C(C)C[C@@H]2OC(=O)[C@@H]1CCC[NH2+]1
- succinate [succinate(2−)]: CHEBI:30031; formula C4H4O4, charge -2; SMILES O=C([O-])CCC(=O)[O-]
- CO2 [carbon dioxide]: CHEBI:16526; formula CO2, charge 0; SMILES O=C=O
- H2O [water]: CHEBI:15377; formula H2O, charge 0; SMILES O
Reaction SMILES (left to right): [H][C@]12CC=C(C)C[C@H](OC(=O)[C@@H]3CCC[NH2+]3)[C@]1(C)C(=O)C=C2CC.O=C([O-])CCC(=O)C(=O)[O-].O=O>>CCC1=CC(=O)[C@]2(C)C1=CC=C(C)C[C@@H]2OC(=O)[C@@H]1CCC[NH2+]1.O=C([O-])CCC(=O)[O-].O=C=O.[H]O[H]
Status: approved, chemically balanced.

Enzymes curated in Swiss-Prot (1 proteins, 1 organisms):
- Aspergillus aculeatus (strain ATCC 16872 / CBS 172.66 / WB 5094): aneA, Dioxygenase aneA (A0A1L9WUX8; physiological direction left-to-right; experimental; PMID:31618514)

Literature: PMID:31618514
